Pdp2 (MGI:MGI:1918878)
GO-CAM causal activity model. Organism: Mus musculus.

Other statements:
- Pdp2 (located in mitochondrion) [high throughput direct assay: PMID 18614015]